Reaction: 1,2-Diacyl-sn-glycerol(22:6(4Z,7Z,10Z,13Z,16Z,19Z)/20:5(5Z,8Z,11Z,14Z,17Z)) (MNXM1091585) + Phosphatidylethanolamine(14:0/20:4(5Z,8Z,11Z,14Z)) (MNXM1093842) = Triacylglycerol (22:6(4Z,7Z,10Z,13Z,16Z,19Z)/20:5(5Z,8Z,11Z,14Z,17Z)/20:4(5Z,8Z,11Z,14Z)) (MNXM1094235) + 1-tetradecanoyl-sn-glycero-3-phosphoethanolamine (MNXM1369092)
Not balanced or not checked.
Compounds:
- 1,2-Diacyl-sn-glycerol(22:6(4Z,7Z,10Z,13Z,16Z,19Z)/20:5(5Z,8Z,11Z,14Z,17Z)) (MNXM1091585; biggM:12dgr226n3205n3)
- Phosphatidylethanolamine(14:0/20:4(5Z,8Z,11Z,14Z)) (MNXM1093842; biggM:pe140204n6)
- Triacylglycerol (22:6(4Z,7Z,10Z,13Z,16Z,19Z)/20:5(5Z,8Z,11Z,14Z,17Z)/20:4(5Z,8Z,11Z,14Z)) (MNXM1094235; biggM:tag226n3205n3204n6)
- 1-tetradecanoyl-sn-glycero-3-phosphoethanolamine (MNXM1369092; chebi:84299), C19H40NO7P, charge 0, SMILES CCCCCCCCCCCCCC(=O)OC[C@@H](O)COP(=O)([O-])OCC[NH3+]

The same reaction in each source database:
- BiGG: 1-Acyl-sn-glycero-3-phosphoethanolamine (n-C14:0) + Triacylglycerol (22:6(4Z,7Z,10Z,13Z,16Z,19Z)/20:5(5Z,8Z,11Z,14Z,17Z)/20:4(5Z,8Z,11Z,14Z)) = 1,2-Diacyl-sn-glycerol(22:6(4Z,7Z,10Z,13Z,16Z,19Z)/20:5(5Z,8Z,11Z,14Z,17Z)) + Phosphatidylethanolamine(14:0/20:4(5Z,8Z,11Z,14Z))

Names: Phospholipid: diacylglycerol acyltransferase (22:6(4Z,7Z,10Z,13Z,16Z,19Z)/20:5(5Z,8Z,11Z,14Z,17Z)/20:4(5Z,8Z,11Z,14Z))

Source identifiers: BiGG PLDAGAT_DHA_EPA_ARA_PE_9_c
MetaNetX MNXR161067
